2,3,4-trichlorophenol
Homo sapiens, Comparative Toxicogenomics Database, MeSH C502485

2,3,4-trichlorophenol results in decreased activity of protein:
- SULT1A1, SULT1A3, SULT1B1, SULT1E1 (PMID 39855580)
